# FRMPD4
Organism: Homo sapiens
Identifier: Q14CM0
Protein name: FERM and PDZ domain-containing protein 4

Regulation collected from pathway and interaction resources:
STK36 (Serine/threonine-protein kinase 36) acts on FRMPD4 [HPRD, PhosphoPoint, SPIKE; PMID 12421765]
AR (Androgen receptor) regulates transcription of FRMPD4 [HTRIdb; PMID 20610535]
Binding partners, no direction known: DLG1 [HINT, IntAct; PMID 24550280, 30126976]

Intercellular roles and location: intracellular, intracellular intercellular related